EC 2.3.1.309: [beta-tubulin]-L-lysine N-acetyltransferase

Reaction catalysed:
- L-lysyl-[beta-tubulin] + acetyl-CoA = N(6)-acetyl-L-lysyl-[beta-tubulin] + CoA + H(+)
Comments:
- The enzyme acetylates L-lysine at position 252 of beta-tubulin, which is located at the interface of alpha/beta-tubulin heterodimers and interacts with the phosphate group of the alpha-tubulin-bound GTP.
- The acetylation is thought to attenuate tubulin incorporation into microtubules.
- The enzyme catalyzing this activity (NAA50) also catalyzes the acetylation of certain N-terminal methionyl residues. That activity is classified as EC 2.3.1.258. cf. EC 2.3.1.108.
Class: Transferases (EC 2.-.-.-) > Acyltransferases (EC 2.3.-.-) > Transferring groups other than amino-acyl groups (EC 2.3.1.-)
Rhea reactions: L-lysyl-[beta-tubulin] + acetyl-CoA = N(6)-acetyl-L-lysyl-[beta-tubulin] + CoA + H(+) (RHEA:74151)
